Kidney failure induced by inhibition of mitochondrial electron transfer chain through apoptosis, inflammation and oxidative stress pathways
Adverse outcome pathway 447, AOP-Wiki. Short name: Kidney failure induced by inhibition of mitochondrial ETC

Abstract:
U metal-ions are filtered through the glomerular membrane of the kidneys, then concentrate in cortical and juxtaglomerular areas and bind to the brush border membrane of the proximal convoluted tubules. U uptake by epithelial cells occurs through endocytosis and the sodium-dependent phosphate co-transporter (NaPi-IIa). Molecular key events start with U induce mitochondrial ETC inhibition (KE1), decrease MMP (KE2) and mitochondrial disruption (KE3). The collapse of mitochondrial membrane potential triggers the Nrf2 (KE3), NF-κB (KE4) or endoplasmic reticulum-stress (KE5) pathways. The resulting cellular key events include oxidative stress (KE6), apoptosis (KE7), and pro-inflammatory effects (KE8). Finally, the main adverse outcome is tubular cell necrosis (KE9), leading to kidney toxicity (KE10) and then kidney failure (AO).

Events in order:
1. Key event: Inhibition, Mitochondrial Electron Transport Chain Complexes [molecular level]
2. Key event: Decrease, Mitochondrial membrane potential [cellular level]
3. Key event: Increase, Mitochondrial dysfunction [cellular level]
4. Key event: Altered gene expression, NRF2 dependent antioxidant pathway [molecular level]
5. Key event: Inhibition, Nuclear factor kappa B (NF-kB) [molecular level]
6. Key event: Increase, Endoplasmic reticulum stress [cellular level]
7. Key event: Increase, Oxidative Stress [molecular level]
8. Key event: Increase in inflammation [tissue level]
9. Key event: Increase, Apoptosis [cellular level]
10. Key event: Occurrence, renal proximal tubular necrosis [tissue level]
11. Key event: Occurrence, Kidney toxicity [organ level]
12. Adverse outcome: Increased, Kidney Failure [population level]

Causal links:
- Inhibition, Mitochondrial Electron Transport Chain Complexes -> Decrease, Mitochondrial membrane potential (adjacent)
- Decrease, Mitochondrial membrane potential -> Increase, Mitochondrial dysfunction (adjacent)
- Increase, Mitochondrial dysfunction -> Altered gene expression, NRF2 dependent antioxidant pathway (adjacent)
- Increase, Mitochondrial dysfunction -> Inhibition, Nuclear factor kappa B (NF-kB) (adjacent)
- Increase, Mitochondrial dysfunction -> Increase, Apoptosis (adjacent)
- Altered gene expression, NRF2 dependent antioxidant pathway -> Increase, Endoplasmic reticulum stress (adjacent)
- Altered gene expression, NRF2 dependent antioxidant pathway -> Increase, Oxidative Stress (adjacent)
- Inhibition, Nuclear factor kappa B (NF-kB) -> Increase in inflammation (adjacent)
- Increase, Endoplasmic reticulum stress -> Increase, Apoptosis (adjacent)
- Increase, Oxidative Stress -> Occurrence, renal proximal tubular necrosis (adjacent)
- Increase in inflammation -> Occurrence, renal proximal tubular necrosis (adjacent)
- Increase, Apoptosis -> Occurrence, renal proximal tubular necrosis (adjacent)
- Occurrence, renal proximal tubular necrosis -> Occurrence, Kidney toxicity (adjacent)
- Occurrence, Kidney toxicity -> Increased, Kidney Failure (adjacent)

Prototypical stressors: Uranium (CAS 7440-61-1); Uranium, soluble salts (CAS NOCAS)